AMP biosynthesis via salvage pathway in Aromatoleum aromaticum (strain DSM 19018 / LMG 30748 / EbN1) (Azoarcus sp. (strain EbN1))

Class: Purine metabolism

Sub-pathway: AMP from ADP
Step 1 of 1: Adenylate kinase, gene adk (AZOSEA28830), UniProt Q5P106, EC 2.7.4.3
  AMP + ATP = 2 ADP [RHEA:12973]
  Location: Cytoplasm
  Evidence for the pathway: by sequence model
